# SAFB
Type: protein
Organism: Homo sapiens
Identifier: Q15424
Protein name: Scaffold attachment factor B1

Curated causal relations that act on it:
1. BRCA1 (Breast cancer type 1 susceptibility protein) stabilizes SAFB by ubiquitination.
  Evidence (PMID 21950761; Homo sapiens): These results suggest that the BRCA1 and BARD1 heterodimer ubiquitinates SAFB and increases SAFB protein levels.
2. STK4 (Serine/threonine-protein kinase 4) down-regulates the activity of SAFB by phosphorylation.
  Evidence (PMID 23893242; Homo sapiens): In the present study, we demonstrate that the chromatin scaffold protein SAFB1 interacts with and is phosphorylated by MST1 and is a novel regulator of AR capable of integrating signaling between the AR and MST1 networks.